ITM regulates human lipid metabolism through multiple mechanisms
Intratumoral microbiome: the double-edged sword in remodeling cancer immunotherapy. Di Yan, et al. Mol Cancer. 2026;25(NA). PMC12934096, F5

The ITM regulates human lipid metabolism through multiple mechanisms. This figure systematically summarizes the pathological network through which the ITM regulates tumor lipid metabolism via multi-dimensional mechanisms. The direct pathways are as follows: (1) Secretion of metabolites (such as OMVs/LPS) or 15-HETE, which directly inhibits AMPK and activates the TLR4/NF-κB pathway, inducing mitochondrial damage and lipid droplet accumulation; (2) At the epigenetic level, it regulates the SIRT1/PPARγ axis through Snhg9 lncRNA, reprogramming lipid absorption [184]. The indirect pathways involve microbiota-immune interactions: For example, Fn activates the immunosuppressive phenotype of TAMs (with increased PD-L1/IL-10) [185–187], while inhibiting the CPT1A-driven glycolysis-dependent processes. Created with BioGDP.com [173]

Possible Homo sapiens genes, matched automatically to the figure's text: TLR4, SNHG9, SIRT1, CPT1A
